Source: MiMeDB, the Microbial Metabolites Database

## Reactions (main precursor => main product)
LPA(15:0/0:0) => PA(15:0/14:0); enzyme: 1-acyl-sn-glycerol-3-phosphate acyltransferase; found in 1 microbe, among them Escherichia coli; source PathBank
LPA(15:0/0:0) => PA(15:0/15:0); enzyme: 1-acyl-sn-glycerol-3-phosphate acyltransferase; found in 1 microbe, among them Escherichia coli; source PathBank
palmitoyl-CoA => PA(15:0/16:0); enzyme: 1-acyl-sn-glycerol-3-phosphate acyltransferase; found in 1 microbe, among them Escherichia coli; source PathBank
LPA(15:0/0:0) => PA(15:0/16:0); enzyme: 1-acyl-sn-glycerol-3-phosphate acyltransferase; found in 1 microbe, among them Escherichia coli; source PathBank
LPA(15:0/0:0) => PA(15:0/16:1(9Z)); enzyme: 1-acyl-sn-glycerol-3-phosphate acyltransferase; found in 1 microbe, among them Escherichia coli; source PathBank
Stearoyl-CoA => PA(15:0/18:0); enzyme: 1-acyl-sn-glycerol-3-phosphate acyltransferase; found in 1 microbe, among them Escherichia coli; source PathBank
LPA(15:0/0:0) => PA(15:0/18:0); enzyme: 1-acyl-sn-glycerol-3-phosphate acyltransferase; found in 1 microbe, among them Escherichia coli; source PathBank
oleoyl-CoA => PA(15:0/18:1(9Z)); enzyme: 1-acyl-sn-glycerol-3-phosphate acyltransferase; found in 1 microbe, among them Escherichia coli; source PathBank
LPA(15:0/0:0) => PA(15:0/18:1(9Z)); enzyme: 1-acyl-sn-glycerol-3-phosphate acyltransferase; found in 1 microbe, among them Escherichia coli; source PathBank
LPA(15:0/0:0) => PA(15:0/19:1(9Z)); enzyme: 1-acyl-sn-glycerol-3-phosphate acyltransferase; found in 1 microbe, among them Escherichia coli; source PathBank
1-hexadecanoyl-sn-glycerol 3-phosphate => PA(16:0/10:0); enzyme: 1-acyl-sn-glycerol-3-phosphate acyltransferase; found in 1 microbe, among them Escherichia coli; source PathBank
Glycerol 3-phosphate => LysoPA(10:0(3-OH)/0:0); enzyme: Glycerol-3-phosphate acyltransferase; found in 1 microbe, among them Escherichia coli; source PathBank
decanoyl-CoA => PA(10:0(3-OH)/10:0); enzyme: 1-acyl-sn-glycerol-3-phosphate acyltransferase; found in 1 microbe, among them Escherichia coli; source PathBank
LysoPA(10:0(3-OH)/0:0) => PA(10:0(3-OH)/10:0); enzyme: 1-acyl-sn-glycerol-3-phosphate acyltransferase; found in 1 microbe, among them Escherichia coli; source PathBank
(S)-3-hydroxylauroyl-CoA => PA(10:0(3-OH)/12:0(3-OH)); enzyme: 1-acyl-sn-glycerol-3-phosphate acyltransferase; found in 1 microbe, among them Escherichia coli; source PathBank
LysoPA(10:0(3-OH)/0:0) => PA(10:0(3-OH)/12:0(3-OH)); enzyme: 1-acyl-sn-glycerol-3-phosphate acyltransferase; found in 1 microbe, among them Escherichia coli; source PathBank
Lauroyl-CoA => PA(10:0(3-OH)/12:0); enzyme: 1-acyl-sn-glycerol-3-phosphate acyltransferase; found in 1 microbe, among them Escherichia coli; source PathBank
LysoPA(10:0(3-OH)/0:0) => PA(10:0(3-OH)/12:0); enzyme: 1-acyl-sn-glycerol-3-phosphate acyltransferase; found in 1 microbe, among them Escherichia coli; source PathBank
9,10-Methylenetetradecanoyl-CoA => PA(10:0(3-OH)/15:0cycw5); enzyme: 1-acyl-sn-glycerol-3-phosphate acyltransferase; found in 1 microbe, among them Escherichia coli; source PathBank
LysoPA(10:0(3-OH)/0:0) => PA(10:0(3-OH)/15:0cycw5); enzyme: 1-acyl-sn-glycerol-3-phosphate acyltransferase; found in 1 microbe, among them Escherichia coli; source PathBank
Palmitoleyl-CoA => PA(10:0(3-OH)/16:1(9Z)); enzyme: 1-acyl-sn-glycerol-3-phosphate acyltransferase; found in 1 microbe, among them Escherichia coli; source PathBank
LysoPA(10:0(3-OH)/0:0) => PA(10:0(3-OH)/16:1(9Z)); enzyme: 1-acyl-sn-glycerol-3-phosphate acyltransferase; found in 1 microbe, among them Escherichia coli; source PathBank
palmitoyl-CoA => PA(10:0(3-OH)/16:0); enzyme: 1-acyl-sn-glycerol-3-phosphate acyltransferase; found in 1 microbe, among them Escherichia coli; source PathBank
LysoPA(10:0(3-OH)/0:0) => PA(10:0(3-OH)/16:0); enzyme: 1-acyl-sn-glycerol-3-phosphate acyltransferase; found in 1 microbe, among them Escherichia coli; source PathBank
9,10-Methylenehexadecanoyl-CoA => PA(10:0(3-OH)/17:0cycw7); enzyme: 1-acyl-sn-glycerol-3-phosphate acyltransferase; found in 1 microbe, among them Escherichia coli; source PathBank
LysoPA(10:0(3-OH)/0:0) => PA(10:0(3-OH)/17:0cycw7); enzyme: 1-acyl-sn-glycerol-3-phosphate acyltransferase; found in 1 microbe, among them Escherichia coli; source PathBank
11,12-Methyleneoctadecanoyl-CoA => PA(10:0(3-OH)/19:0cycw7); enzyme: 1-acyl-sn-glycerol-3-phosphate acyltransferase; found in 1 microbe, among them Escherichia coli; source PathBank
LysoPA(10:0(3-OH)/0:0) => PA(10:0(3-OH)/19:0cycw7); enzyme: 1-acyl-sn-glycerol-3-phosphate acyltransferase; found in 1 microbe, among them Escherichia coli; source PathBank
Isononadecanoyl-CoA => PA(10:0(3-OH)/i-19:0); enzyme: 1-acyl-sn-glycerol-3-phosphate acyltransferase; found in 1 microbe, among them Escherichia coli; source PathBank
LysoPA(10:0(3-OH)/0:0) => PA(10:0(3-OH)/i-19:0); enzyme: 1-acyl-sn-glycerol-3-phosphate acyltransferase; found in 1 microbe, among them Escherichia coli; source PathBank
(S)-3-hydroxydecanoyl-CoA => PA(10:0/10:0(3-OH)); enzyme: 1-acyl-sn-glycerol-3-phosphate acyltransferase; found in 1 microbe, among them Escherichia coli; source PathBank
LPA(10:0/0:0) => PA(10:0/10:0(3-OH)); enzyme: 1-acyl-sn-glycerol-3-phosphate acyltransferase; found in 1 microbe, among them Escherichia coli; source PathBank
(S)-3-hydroxylauroyl-CoA => PA(10:0/12:0(3-OH)); enzyme: 1-acyl-sn-glycerol-3-phosphate acyltransferase; found in 1 microbe, among them Escherichia coli; source PathBank
LPA(10:0/0:0) => PA(10:0/12:0(3-OH)); enzyme: 1-acyl-sn-glycerol-3-phosphate acyltransferase; found in 1 microbe, among them Escherichia coli; source PathBank
Glycerol 3-phosphate => LysoPA(12:0(3-OH)/0:0); enzyme: Glycerol-3-phosphate acyltransferase; found in 1 microbe, among them Escherichia coli; source PathBank
(S)-3-hydroxydecanoyl-CoA => PA(12:0(3-OH)/10:0(3-OH)); enzyme: 1-acyl-sn-glycerol-3-phosphate acyltransferase; found in 1 microbe, among them Escherichia coli; source PathBank
LysoPA(12:0(3-OH)/0:0) => PA(12:0(3-OH)/10:0(3-OH)); enzyme: 1-acyl-sn-glycerol-3-phosphate acyltransferase; found in 1 microbe, among them Escherichia coli; source PathBank
decanoyl-CoA => PA(12:0(3-OH)/10:0); enzyme: 1-acyl-sn-glycerol-3-phosphate acyltransferase; found in 1 microbe, among them Escherichia coli; source PathBank
LysoPA(12:0(3-OH)/0:0) => PA(12:0(3-OH)/10:0); enzyme: 1-acyl-sn-glycerol-3-phosphate acyltransferase; found in 1 microbe, among them Escherichia coli; source PathBank
(S)-3-Hydroxytetradecanoyl-CoA => PA(12:0(3-OH)/14:0(3-OH)); enzyme: 1-acyl-sn-glycerol-3-phosphate acyltransferase; found in 1 microbe, among them Escherichia coli; source PathBank
LysoPA(12:0(3-OH)/0:0) => PA(12:0(3-OH)/14:0(3-OH)); enzyme: 1-acyl-sn-glycerol-3-phosphate acyltransferase; found in 1 microbe, among them Escherichia coli; source PathBank
Tetradecanoyl-CoA => PA(12:0(3-OH)/14:0); enzyme: 1-acyl-sn-glycerol-3-phosphate acyltransferase; found in 1 microbe, among them Escherichia coli; source PathBank
LysoPA(12:0(3-OH)/0:0) => PA(12:0(3-OH)/14:0); enzyme: 1-acyl-sn-glycerol-3-phosphate acyltransferase; found in 1 microbe, among them Escherichia coli; source PathBank
pentadecanoyl-CoA => PA(12:0(3-OH)/15:0); enzyme: 1-acyl-sn-glycerol-3-phosphate acyltransferase; found in 1 microbe, among them Escherichia coli; source PathBank
LysoPA(12:0(3-OH)/0:0) => PA(12:0(3-OH)/15:0); enzyme: 1-acyl-sn-glycerol-3-phosphate acyltransferase; found in 1 microbe, among them Escherichia coli; source PathBank
9,10-Methylenetetradecanoyl-CoA => PA(12:0(3-OH)/15:0cycw5); enzyme: 1-acyl-sn-glycerol-3-phosphate acyltransferase; found in 1 microbe; source PathBank
LysoPA(12:0(3-OH)/0:0) => PA(12:0(3-OH)/15:0cycw5); enzyme: 1-acyl-sn-glycerol-3-phosphate acyltransferase; found in 1 microbe, among them Escherichia coli; source PathBank
9,10-Methylenehexadecanoyl-CoA => PA(12:0(3-OH)/17:0cycw7); enzyme: 1-acyl-sn-glycerol-3-phosphate acyltransferase; found in 1 microbe, among them Escherichia coli; source PathBank
LysoPA(12:0(3-OH)/0:0) => PA(12:0(3-OH)/17:0cycw7); enzyme: 1-acyl-sn-glycerol-3-phosphate acyltransferase; found in 1 microbe, among them Escherichia coli; source PathBank
oleoyl-CoA => PA(12:0(3-OH)/18:1(9Z)); enzyme: 1-acyl-sn-glycerol-3-phosphate acyltransferase; found in 1 microbe, among them Escherichia coli; source PathBank
LysoPA(12:0(3-OH)/0:0) => PA(12:0(3-OH)/18:1(9Z)); enzyme: 1-acyl-sn-glycerol-3-phosphate acyltransferase; found in 1 microbe, among them Escherichia coli; source PathBank
11,12-Methyleneoctadecanoyl-CoA => PA(12:0(3-OH)/19:0cycw7); enzyme: 1-acyl-sn-glycerol-3-phosphate acyltransferase; found in 1 microbe, among them Escherichia coli; source PathBank
LysoPA(12:0(3-OH)/0:0) => PA(12:0(3-OH)/19:0cycw7); enzyme: 1-acyl-sn-glycerol-3-phosphate acyltransferase; found in 1 microbe, among them Escherichia coli; source PathBank
Isononadecanoyl-CoA => PA(12:0(3-OH)/i-19:0); enzyme: 1-acyl-sn-glycerol-3-phosphate acyltransferase; found in 1 microbe, among them Escherichia coli; source PathBank
LysoPA(12:0(3-OH)/0:0) => PA(12:0(3-OH)/i-19:0); enzyme: 1-acyl-sn-glycerol-3-phosphate acyltransferase; found in 1 microbe, among them Escherichia coli; source PathBank
(S)-3-hydroxydecanoyl-CoA => PA(12:0/10:0(3-OH)); enzyme: 1-acyl-sn-glycerol-3-phosphate acyltransferase; found in 1 microbe, among them Escherichia coli; source PathBank
LPA(12:0/0:0) => PA(12:0/10:0(3-OH)); enzyme: 1-acyl-sn-glycerol-3-phosphate acyltransferase; found in 1 microbe, among them Escherichia coli; source PathBank
(S)-3-Hydroxytetradecanoyl-CoA => PA(12:0/14:0(3-OH)); enzyme: 1-acyl-sn-glycerol-3-phosphate acyltransferase; found in 1 microbe, among them Escherichia coli; source PathBank
LPA(12:0/0:0) => PA(12:0/14:0(3-OH)); enzyme: 1-acyl-sn-glycerol-3-phosphate acyltransferase; found in 1 microbe, among them Escherichia coli; source PathBank
LPA(12:0/0:0) => PA(12:0/i-19:0); enzyme: 1-acyl-sn-glycerol-3-phosphate acyltransferase; found in 1 microbe, among them Escherichia coli; source PathBank
Glycerol 3-phosphate => LysoPA(14:0(3-OH)/0:0); enzyme: Glycerol-3-phosphate acyltransferase; found in 1 microbe, among them Escherichia coli; source PathBank
(S)-3-hydroxylauroyl-CoA => PA(14:0(3-OH)/12:0(3-OH)); enzyme: 1-acyl-sn-glycerol-3-phosphate acyltransferase; found in 1 microbe, among them Escherichia coli; source PathBank
LysoPA(14:0(3-OH)/0:0) => PA(14:0(3-OH)/12:0(3-OH)); enzyme: 1-acyl-sn-glycerol-3-phosphate acyltransferase; found in 1 microbe, among them Escherichia coli; source PathBank
Lauroyl-CoA => PA(14:0(3-OH)/12:0); enzyme: 1-acyl-sn-glycerol-3-phosphate acyltransferase; found in 1 microbe, among them Escherichia coli; source PathBank
LysoPA(14:0(3-OH)/0:0) => PA(14:0(3-OH)/12:0); enzyme: 1-acyl-sn-glycerol-3-phosphate acyltransferase; found in 1 microbe, among them Escherichia coli; source PathBank
Palmitoleyl-CoA => PA(14:0(3-OH)/16:1(9Z)); enzyme: 1-acyl-sn-glycerol-3-phosphate acyltransferase; found in 1 microbe, among them Escherichia coli; source PathBank
LysoPA(14:0(3-OH)/0:0) => PA(14:0(3-OH)/16:1(9Z)); enzyme: 1-acyl-sn-glycerol-3-phosphate acyltransferase; found in 1 microbe, among them Escherichia coli; source PathBank
9,10-Methylenehexadecanoyl-CoA => PA(14:0(3-OH)/17:0cycw7); enzyme: 1-acyl-sn-glycerol-3-phosphate acyltransferase; found in 1 microbe, among them Escherichia coli; source PathBank
LysoPA(14:0(3-OH)/0:0) => PA(14:0(3-OH)/17:0cycw7); enzyme: 1-acyl-sn-glycerol-3-phosphate acyltransferase; found in 1 microbe, among them Escherichia coli; source PathBank
(S)-3-hydroxylauroyl-CoA => PA(14:0/12:0(3-OH)); enzyme: 1-acyl-sn-glycerol-3-phosphate acyltransferase; found in 1 microbe, among them Escherichia coli; source PathBank
LPA(14:0/0:0) => PA(14:0/12:0(3-OH)); enzyme: 1-acyl-sn-glycerol-3-phosphate acyltransferase; found in 1 microbe, among them Escherichia coli; source PathBank
(S)-3-hydroxydecanoyl-CoA => PA(15:0/10:0(3-OH)); enzyme: 1-acyl-sn-glycerol-3-phosphate acyltransferase; found in 1 microbe, among them Escherichia coli; source PathBank

Reaction type: Acylation